Text mining of the figure suggests these Homo sapiens genes: AKT1, AKT1S1, MAPK8, MLST8, DEPTOR, RPS6KB1, RPS6

Caption: mTOR signaling in spermatozoa from older men. In older men, we observed an inhibition of mTORC1 in the highly viable spermatozoa population. On the contrary, when considering the entire spermatozoa population (including defective, immotile, apoptotic cells), all our findings support an active mTORC1 signaling pathway. Red reflects the findings of this study.
Paper: mTOR Signaling Pathway Regulates Sperm Quality in Older Men. Joana Vieira Silva, et al. Cells. 2019 Jun;8(6):629. PMC6627782, F3
Pathway figure: mTOR signaling in spermatozoa from older men
